Reaction: Trans Dodec 2 enoyl acyl carrier protein (MNXM1091730) + H2O (WATER) = 3 Hydroxydodecanoyl acyl carrier protein (MNXM1091777)
Not balanced or not checked.

The same reaction in each source database:
- BiGG: H2O H2O + Trans Dodec 2 enoyl acyl carrier protein = 3 Hydroxydodecanoyl acyl carrier protein

Names: 3R 3 Hydroxybutanoyl acyl carrier protein hydro lyase

Source identifiers: BiGG HDDHL5
MetaNetX MNXR158110
